DOHH (Homo sapiens): relations recorded in Comparative Toxicogenomics Database
Gene-to-gene relations here were derived automatically, often by joining two papers through a shared chemical. They need not mean that one gene acts on the other.

DOHH has its expression controlled by TP53 [PMID 19946333].
DOHH is affected by 17beta-estradiol [PMID 23019147]; 2-palmitoylglycerol [PMID 37199045]; N(alpha)-methyl-L-tryptophan [PMID 31054353]; Selenium [PMID 19244175]; Vitamin E [PMID 19244175]; aflatoxin B1 [PMID 22100608]; aristolochic acid A [PMID 33212167]; bisphenol A [PMID 31601247]; cadmium sulfate [PMID 21783983]; cisplatin [PMID 27392435]; cobalt dichloride [PMID 19376846]; diazinon [PMID 22964155]; genistein [PMID 23019147]; silicon dioxide [PMID 23806026, 25895662]; testosterone [PMID 33359661]; valproic acid [PMID 29154799].